toxoflavin
Homo sapiens, Comparative Toxicogenomics Database, MeSH C009570

Interactions in context:
- 6-hydroxy-2,5,7,8-tetramethylchroman-2-carboxylic acid inhibits the reaction [toxoflavin results in decreased activity of ERN1 protein] (PMID 35840659)
- [dihydrolipoic acid co-treated with toxoflavin] results in decreased activity of ERN1 protein (PMID 35840659)
- [Dithiothreitol co-treated with toxoflavin] results in decreased activity of ERN1 protein (PMID 35840659)
- Dithiothreitol promotes the reaction [toxoflavin results in decreased activity of ERN1 protein] (PMID 35840659)
- toxoflavin binds to and results in decreased activity of ERN1 protein (PMID 35840659)
- [toxoflavin co-treated with Dithiothreitol] results in increased oxidation of ERN1 protein (PMID 35840659)
- toxoflavin inhibits the reaction [Tunicamycin results in decreased sulfation of ERN1 protein] (PMID 35840659)
- toxoflavin inhibits the reaction [Tunicamycin results in increased phosphorylation of ERN1 protein] (PMID 35840659)
- 6-hydroxy-2,5,7,8-tetramethylchroman-2-carboxylic acid inhibits the reaction [toxoflavin inhibits the reaction [Tunicamycin results in increased splicing of XBP1 mRNA]] (PMID 35840659)
- Acetylcysteine inhibits the reaction [toxoflavin inhibits the reaction [Tunicamycin results in increased splicing of XBP1 mRNA]] (PMID 35840659)
- toxoflavin inhibits the reaction [Deoxyglucose results in increased splicing of XBP1 mRNA] (PMID 35840659)
- toxoflavin inhibits the reaction [Disulfiram results in increased splicing of XBP1 mRNA] (PMID 35840659)
- toxoflavin inhibits the reaction [Tunicamycin results in increased splicing of XBP1 mRNA] (PMID 35840659)

Effects on cell and tissue processes:
- 6-hydroxy-2,5,7,8-tetramethylchroman-2-carboxylic acid inhibits the reaction [[toxoflavin results in increased reactive oxygen species metabolic process] which results in increased abundance of Reactive Oxygen Species] (PMID 35840659)
- Acetylcysteine inhibits the reaction [[toxoflavin results in increased reactive oxygen species metabolic process] which results in increased abundance of Reactive Oxygen Species] (PMID 35840659)
- [toxoflavin co-treated with dihydrolipoic acid] results in increased reactive oxygen species metabolic process (PMID 35840659)
- [[toxoflavin co-treated with dihydrolipoic acid] results in increased reactive oxygen species metabolic process] which results in increased abundance of Reactive Oxygen Species (PMID 35840659)
- [toxoflavin co-treated with Dithiothreitol] results in increased reactive oxygen species metabolic process (PMID 35840659)
- [[toxoflavin co-treated with Dithiothreitol] results in increased reactive oxygen species metabolic process] which results in increased abundance of Reactive Oxygen Species (PMID 35840659)
- [toxoflavin co-treated with Glutathione] results in increased reactive oxygen species metabolic process (PMID 35840659)
- [[toxoflavin co-treated with Glutathione] results in increased reactive oxygen species metabolic process] which results in increased abundance of Reactive Oxygen Species (PMID 35840659)
- [toxoflavin co-treated with Mercaptoethanol] results in increased reactive oxygen species metabolic process (PMID 35840659)
- [[toxoflavin co-treated with Mercaptoethanol] results in increased reactive oxygen species metabolic process] which results in increased abundance of Reactive Oxygen Species (PMID 35840659)
- toxoflavin results in increased reactive oxygen species metabolic process (PMID 35840659)
- [toxoflavin results in increased reactive oxygen species metabolic process] which results in increased abundance of Reactive Oxygen Species (PMID 35840659)
